L-proline degradation I

Source: MetaCyc pathway diagram

Processes:
1. an electron-transfer quinone [plasma membrane] + pro => (S)-1-pyrroline-5-carboxylate + an electron-transfer quinol [plasma membrane] + H+
   catalysed by: At3g30775 [mitochondrion]; Put1; mitochondrial proline dehydrogenase 1 [mitochondrial inner membrane]; AT5G38710 [mitochondrion]
2. H+ + (S)-1-pyrroline-5-carboxylate + H2O => L-glutamate-5-semialdehyde
3. L-glutamate-5-semialdehyde + H2O + NAD+ => NADH + 2 H+ + glu
   catalysed by: PutA; Put2 [mitochondrial matrix]; 1-pyrroline-5-carboxylate dehydrogenase [mitochondrion]; RocA; Δ1-pyrroline-5-carboxylate dehydrogenase, mitochondrial (inhibited by 3-hydroxybenzaldehyde [mitochondrial matrix], iodoacetamide [mitochondrial matrix], 4-hydroxybenzaldehyde [mitochondrial matrix], NADH [mitochondrial matrix], glu [mitochondrial matrix], 4-aminobutanoate [mitochondrial matrix], tris [mitochondrial matrix]); 1-pyrroline-5-carboxylate dehydrogenase (inhibited by sodium chloride)

Identifier: PROUT-PWY
